Pathway figure: An Emerging Role of Defective Copper Metabolism in Heart Disease
Paper: An Emerging Role of Defective Copper Metabolism in Heart Disease. Yun Liu, et al. Nutrients. 2022 Feb;14(3):700. PMC8838622, F1
Text mining of the figure suggests these Homo sapiens genes: LOX, CP, SOD1, ATOX1, ATP7A, ATP7B

Caption: Copper-binding proteins and intracellular copper transportation. Copper is exclusively absorbed by enterocytes in the small intestine via CTR1. CTR2 is a low-affinity copper importer that localizes to endosomes and lysosomes. Intracellular copper-binding proteins include COX, SCO, SOD, MT, CP, and LOX. ATP7A and ATP7B are copper exporters. Under normal conditions, ATP7A and ATP7B localize to TGN, where they supply copper to copper-dependent enzymes in the secretory pathway. When the cytosolic copper level rises, ATP7A or ATP7B interacts with DNCT4 and traffics to endosome-like vesicles and then to the plasma membrane, pumping excess copper into the extracellular space, or into bile in the case of the liver, to reduce intracellular copper levels. By contrast, when the intracellular copper level is low, ATP7A or ATP7B recycles to the TGN and transports copper from the cytoplasm into the Golgi. ATOX1: antioxidant 1 copper chaperone; ATP7A: copper-transporting ATPase 1; ATP7B: copper-transporting ATPase 2; CTR1: copper transporter 1; CTR2: copper transporter 2; CCO: cytochrome c oxidase; COX: cytochrome c oxidase copper chaperone; CP: ceruloplasmin, DNCT4: p62 subunit of dynactin; LOX: lysyl oxidase; MT: metallothionein; SCO: synthesis of cytochrome c oxidase; SOD: superoxide dismutase; TGN: trans-Golgi network.
